Pathway figure: Therapeutic role of pyroptosis mediated by the NLRP3 inflammasome in type 2 diabetes and its complications
Paper: Potential therapeutic role of pyroptosis mediated by the NLRP3 inflammasome in type 2 diabetes and its complications. Xiang Li, et al. Front Endocrinol (Lausanne). 2022;13:986565. PMC9646639, F1

Caption: Molecular mechanism of pyroptosis. In the caspase-1-dependent pathway, PAMPs and DAMPs mediate inflammasome assembly and activate caspase-1, which cleaves GSDMD and pro-IL-1β/18. N-GSDMD forms non-selective pores on the cell membrane surface, and IL-1β and IL-18 are secreted out of the cell membrane through the pores formed by N-GSDMD, which further leads to cell lysis and death. In the caspase-1-independent pathway, LPS of bacteria activates caspase-4/5/11 and cleaves GSDMD to trigger pyroptosis. However, caspase-4/5/11 can also activate inflammasome assembly and caspase-1 to induce pyroptosis. In addition, in the caspase-8-mediated pathway, TNF-α induces the activation of caspase-8, cleavage of GSDMD leads to pyroptosis, and caspase-8 can also cleave GSDMC and GSDME, Furthermore, the NLRP3 inflammasome also activate Caspase-8. Granzyme also mediates pyroptosis, such as GzmB released from CAR T cells induces pyroptosis by activating caspase-3 and cleaving GSDME. In the caspase-9-mediated pathway, chemotherapy drugs and iron cause mitochondrial stress, activate caspase-3/9, and cleave GSDMB/E to mediate pyroptosis. Furthermore, GzmA in cytotoxic leukomonocyte enters target cells via perforin and cleaves GSDMB resulting in cell pyroptotic death. Similarly, GSDMB/C/E also forms pores to mediate the secretion of inflammatory mediators out of the membrane, amplify the inflammatory response, and promote cell death.
